Text mining of the figure suggests these Homo sapiens genes: TLR4, MYD88, NLRP3

Caption: Schematic illustration of EVs interacting with immune cells. Intact EVs are released by APEC CT265 and target the immune cells. Both macrophages and neutrophils sense EVs through TLR4. EVs cause a proinflammatory response in macrophages by activating TLR4 and the NLRP3 inflammasome, triggering the release of proinflammatory cytokines and chemokines. Chemokines promote neutrophil infiltration. Cytosolic EVs also induce macrophage apoptosis via the mitochondria-dependent pathway. EVs induce neutrophils to release NETs via the SAPK/JNK signaling pathway, although the mechanism remains unclear
Paper: Extracellular vesicles produced by avian pathogenic Escherichia coli (APEC) activate macrophage proinflammatory response and neutrophil extracellular trap (NET) formation through TLR4 signaling. Zhongxing Wang, et al. Microb Cell Fact. 2023;22(NA):177. PMC10492386, F10
Pathway figure: EVs interacting with immune cells
